Gene set: ROOT_EPIDERMIS
Species: Arabidopsis thaliana
Database: PlantGSEA
Description: PO:0006036 root epidermis
Authors: TAIR workers
Collection: PO

Genes (51):
- KNAT3 (homeobox protein knotted-1-like 3)
- CLE14 (CLAVATA3/ESR-RELATED 14)
- SKP1 (S phase kinase-associated protein 1)
- AT1G77405 (Pentatricopeptide repeat (PPR) superfamily protein)
- ERD6 (Major facilitator superfamily protein)
- GAMMA-TIP (gamma tonoplast intrinsic protein)
- EXO70H8 (exocyst subunit exo70 family protein H8)
- AGL19 (AGAMOUS-like 19)
- RHD1 (NAD(P)-binding Rossmann-fold superfamily protein)
- PTR1 (peptide transporter 1)
- RSW10 (Ribose 5-phosphate isomerase, type A protein)
- AT3G05150 (Major facilitator superfamily protein)
- AT1G53620 (uncharacterized protein)
- IRT2 (iron regulated transporter 2)
- ABCG37 (pleiotropic drug resistance 9)
- TIP2;3 (tonoplast intrinsic protein 2;3)
- PEN3
- AGL17 (AGAMOUS-like 17)
- SCL3 (scarecrow-like 3)
- SULTR1;2 (sulfate transporter 1;2)
- ANNAT1 (annexin 1)
- ALF5 (MATE efflux family protein)
- ALMT1 (aluminum-activated malate transporter 1)
- TIP4;1 (tonoplast intrinsic protein 4;1)
- ARSK1 (root-specific kinase 1)
- AT2G43890 (Pectin lyase-like superfamily protein)
- UPS5 (ureide permease 5)
- BIN2 (Protein kinase superfamily protein)
- TH9 (thioredoxin H-type 9)
- TIP2;2 (tonoplast intrinsic protein 2;2)
- DUR3 (urea-proton symporter DEGRADATION OF UREA 3 (DUR3))
- ABCB4 (ATP binding cassette subfamily B4)
- AGG2 (G-protein gamma subunit 2)
- GATA23 (GATA transcription factor 23)
- PCAP1 (plasma-membrane associated cation-binding protein 1)
- AMT1;5 (ammonium transporter 1;5)
- CEP1 (Cysteine proteinases superfamily protein)
- KNAT5 (homeobox protein knotted-1-like 5)
- ANL2 (Homeobox-leucine zipper family protein / lipid-binding START domain-containing protein)
- GL2 (HD-ZIP IV family of homeobox-leucine zipper protein with lipid-binding START domain-containing protein)
- D6PK (D6 protein kinase)
- EP3 (homolog of carrot EP3-3 chitinase)
- EGL3 (basic helix-loop-helix (bHLH) DNA-binding superfamily protein)
- UGE1 (UDP-D-glucose/UDP-D-galactose 4-epimerase 1)
- MYB66 (myb domain protein 66)
- PIP5K3 (1-phosphatidylinositol-4-phosphate 5-kinase 3)
- FBD1 (FBD-associated F-box protein)
- AT5G42190 (E3 ubiquitin ligase SCF complex subunit SKP1/ASK1 family protein)
- RHD2 (NADPH/respiratory burst oxidase protein D)
- AT2G22760 (basic helix-loop-helix (bHLH) DNA-binding superfamily protein)
- CLE16 (CLAVATA3/ESR-RELATED 16)
